Nicotinamide adenine dinucleotide (NAD+) biosynthetic pathway mediated by nicotinamide phosphoribosyltransferase (NAMPT) and circadian NAD+ oscillation
NAD+ oscillation and hypothalamic neuronal functions. Kyohei Tokizane, et al. Fac Rev. 2021;10:42. PMC8130408, F1

This pathway produces a key NAD+ intermediate, nicotinamide mononucleotide (NMN), from a precursor nicotinamide (NIC). NMN is immediately converted to NAD+ by NMN adenylyltransferases (NMNATs). NIC, which is produced by NAD+-consuming enzymes, such as sirtuins, poly-ADP-ribose polymerases (PARPs), and CD38/157 ectoenzymes, can be salvaged into this biosynthetic pathway. NMRK1 and NMRK2 (also known as NRK1 and NRK2), as well as CD73, mediate the conversion between NMN and nicotinamide riboside (NR). Sirtuins, SIRT1 and SIRT6 in particular, modulate BMAL1/CLOCK, heterodimeric clock activators. CLOCK/BMAL1 activate various clock genes, including period1/2, cry1/2, and Nampt, by binding to E-boxes on their promoters. Nampt transcription shows circadian oscillation, producing circadian NAD+ oscillation as a metabolic oscillator. PER/CRY repress the CLOCK/BMAL1 function through protein–protein interaction, whereas SIRT1 suppresses their transcriptional activity through protein modification (deacetylation).

Text mining of the figure suggests these Homo sapiens genes: CD38, SIRT1, SIRT6, CLOCK, NAMPT
